Organism: Homo sapiens
Source: CancerGeneCensus, chr band

Members (4):
CLTCL1, DGCR8, LZTR1, SEPTIN5

Category: 22q11.21